EIF2B3: pathway-derived functional interactions
Reactome functional interaction network. Organism: Homo sapiens.

- EIF2B3 acts on [catalysis, same complex, shared input] EIF2S1, EIF2S2, EIF2S3.
- EIF2B3 acts on and is acted on by [catalysis, same complex, shared input] EIF2B1, EIF2B2, EIF2B4, EIF2B5.